# 4-amino-4-deoxychorismate synthase (2-amino-4-deoxychorismate-forming) component II
KEGG ortholog K25575
Symbol: pabA
EC: 2.6.1.123

Reactions catalysed
Chorismate + 2 L-Glutamine + H2O <=> 4-Amino-4-deoxychorismate + 2 L-Glutamate + Ammonia (R12939)

Pathways
Folate biosynthesis (map00790)

Functional classification
Enzymes > 2. Transferases > 2.6  Transferring nitrogenous groups > 2.6.1  Transaminases > 2.6.1.123  4-amino-4-deoxychorismate synthase (2-amino-4-deoxychorismate-forming)

Genes in model organisms
Bacillus subtilis subsp. subtilis 168: pabA

Cross-references
COG: COG0512
GO: 0046820

References
Schadt HS et al. 2-Amino-2-deoxyisochorismate is a key intermediate in Bacillus subtilis p-aminobenzoic acid biosynthesis. J Am Chem Soc 131:3481-3 (2009) doi:10.1021/ja809283u
